Regulon: YdcR regulon
Species: Cupriavidus taiwanensis
Database: RegPrecise 3
Regulator family: GntR/MocR
Regulator locus tag: RALTA_A1516
Regulog: YdcR - Ralstonia
Regulator type: Transcription factor
Size: 7 genes in 3 operons
Method: comparative genomics reconstruction; positions are relative to the first gene's start codon

Regulated operons:
- PF01654-PF02322-h16_B1175. Site: ATCTGATACGGTGTT-(9)-ATTTGATTCTGTTCC at -308 (score 9.1). Genes: PF01654 (RALTA_B1080): Cytochrome d ubiquinol oxidase subunit I (EC 1.10.3.-); PF02322 (RALTA_B1079): Cytochrome d ubiquinol oxidase subunit II (EC 1.10.3.-); h16_B1175 (RALTA_B1078): conserved hypothetical protein; Cytochrome bd ubiquinol oxidase associated sequence.
- h16_A1590-COG3258-h16_A1592. Site: AACTGATACGTAATT-(9)-ATCTGATGCTGGTAT at -107 (score 8.6). Genes: h16_A1590 (RALTA_A1517): putative three-component membrane-bound alcohol deshydrogenase, subunit III (AdhS); COG3258 (RALTA_A1518): Putative diheme cytochrome c-553; h16_A1592 (RALTA_A1519): putative three-component membrane-bound alcohol deshydrogenase.
- COG2124. Site: ATCTGTCGCGGTAAG-(10)-ATCTGATGCCGGTTA at -211 (score 7.6). Genes: COG2124 (pRALTA_0449): Cytochrome P450.
